# Ubiquitin-conjugating enzyme E2 (UBC13-UEV1A)

Organism: Homo sapiens
Source: CORUM
Cell line: HeLa cell
Purification: molecular sieving
Reference: PMID 11057907

This complex supports the activation of the I-kappa-B kinase complex by TRAF6. It catalyzes the formation of a Lys 63 (K63)-linked polyubiquitin chain.

Subunits (2):
- UBE2N (ubiquitin conjugating enzyme E2 N): Ubiquitin-conjugating enzyme E2 N
- UBE2V1 (ubiquitin conjugating enzyme E2 V1): Ubiquitin-conjugating enzyme E2 variant 1

Synonyms: UBC13-UEV1A complex; TRIKA1 complex; TRAF6-regulated IKK activator 1
Functions: canonical NF-kappaB signal transduction; protein ubiquitination; protein K63-linked ubiquitination
